References for The Major Facilitator Superfamily (MFS) (TC 2.A.1) (part 4 of 8)

Kanbay, M., M.C. Bulbul, S. Copur, B. Afsar, A.A. Sag, D. Siriopol, M. Kuwabara, S. Badarau, A. Covic, and A. Ortiz. (2020). Therapeutic implications of shared mechanisms in non-alcoholic fatty liver disease and chronic kidney disease. J Nephrol. [Epub: Ahead of Print]
Karimian, M. and L.N. Ornston. (1981). Participation of the β-ketoadipate transport system in chemotaxis. J Gen Microbiol 124: 25-28.
Kasahara, T. and M. Kasahara. (2010). Identification of a key residue determining substrate affinity in the yeast glucose transporter Hxt7: a two-dimensional comprehensive study. J. Biol. Chem. 285: 26263-26268.
Kasahara, T., K. Shimogawara, and M. Kasahara. (2011). Crucial effects of amino acid side chain length in transmembrane segment 5 on substrate affinity in yeast glucose transporter Hxt7. Biochemistry 50: 8674-8681.
Kasahara, T., M. Maeda, M. Ishiguro, and M. Kasahara. (2007). Identification by comprehensive chimeric analysis of a key residue responsible for high affinity glucose transport by yeast HXT2. J. Biol. Chem. 282: 13146-13150.
Kasho, V.N., I.N. Smirnova, and H.R. Kaback. (2006). Sequence alignment and homology threading reveals prokaryotic and eukaryotic proteins similar to lactose permease. J. Mol. Biol. 358: 1060-1070.
Kathare, P.K., S. Dharmasiri, E.D. Vincill, P. Routray, I. Ahmad, D.M. Roberts, and N. Dharmasiri. (2019). Arabidopsis PIC30 encodes a Major Facilitator Superfamily (MFS) transporter responsible for the uptake of picolinate herbicides. Plant J. [Epub: Ahead of Print]
Kaur, I., V. Yarov-Yarovoy, L.M. Kirk, K.E. Plambeck, E.V. Barragan, E.S. Ontiveros, and E. Díaz. (2016). Activity-Dependent Palmitoylation Controls SynDIG1 Stability, Localization, and Function. J. Neurosci. 36: 7562-7568.
Kaur, J. and A.K. Bachhawat. (2007). Yct1p, a novel, high-affinity, cysteine-specific transporter from the yeast Saccharomyces cerevisiae. Genetics 176: 877-890.
Kawachi, H., G.D. Han, N. Miyauchi, T. Hashimoto, K. Suzuki, and F. Shimizu. (2009). Therapeutic targets in the podocyte: findings in anti-slit diaphragm antibody-induced nephropathy. J Nephrol 22: 450-456.
Kawahara, A., T. Nishi, Y. Hisano, H. Fukui, A. Yamaguchi, and N. Mochizuki. (2009). The sphingolipid transporter spns2 functions in migration of zebrafish myocardial precursors. Science 323: 524-527.
Kawano-Kawada M., Pongcharoen P., Kawahara R., Yasuda M., Yamasaki T., Akiyama K., Sekito T. and Kakinuma Y. (2016). Vba4p, a vacuolar membrane protein, is involved in the drug resistance and vacuolar morphology of Saccharomyces cerevisiae. Biosci Biotechnol Biochem. 80(2):279-87.
Kawatani, M. and H. Osada. (2025). Small-molecule inhibitors of glucose transporters. Vitam Horm 128: 213-242.
Kaya A., Karakaya HC., Fomenko DE., Gladyshev VN. and Koc A. (2009). Identification of a novel system for boron transport: Atr1 is a main boron exporter in yeast. Mol Cell Biol. 29(13):3665-74.
Kayingo, G., A. Martins, R. Andrie, L. Neves, C. Lucas, and B. Wong. (2009). A permease encoded by STL1 is required for active glycerol uptake by Candida albicans. Microbiology 155: 1547-1557.
Kaynar, K., B. Güvercin, M. Şahin, N. Turan, and F. Açíkyürek. (2022). A novel mutation in a patient with familial renal hypouricemia type 2. Nefrologia (Engl Ed) 42: 347-350.
Kazakov, T., A. Metlitskaya, and K. Severinov. (2007). Amino acid residues required for maturation, cell uptake, and processing of translation inhibitor microcin C. J. Bacteriol. 189: 2114-2118.
Keates, R.A., D.E. Culham, Y.I. Vernikovska, A.J. Zuiani, J.M. Boggs, and J.M. Wood. (2010). Transmembrane helix I and periplasmic loop 1 of Escherichia coli ProP are involved in osmosensing and osmoprotectant transport. Biochemistry 49: 8847-8856.
Keel, S.B., R.T. Doty, Z. Yang, J.G. Quigley, J. Chen, S. Knoblaugh, P.D. Kingsley, I. De Domenico, M.B. Vaughn, J. Kaplan, J. Palis, and J.L. Abkowitz (2008). A heme export protein is required for red blood cell differentiation and iron homeostasis. Science 319: 825-828.
Kekuda, R., P.D. Prasad, X. Wu, H. Wang, Y.-J. Fei, F.H. Leibach, and V. Ganapathy. (1998). Cloning and functional characterization of a potential-sensitive polyspecific organic cation transporter (OCT3) most abundantly expressed in placenta. J. Biol. Chem. 273: 15971-15979.
Kemp, B.J., D.L. Church, J. Hatzold, B. Conradt, and E.J. Lambie. (2009). Gem-1 encodes an SLC16 monocarboxylate transporter-related protein that functions in parallel to the gon-2 TRPM channel during gonad development in Caenorhabditis elegans. Genetics 181: 581-591.
Kenny, T.C., A. Khan, Y. Son, L. Yue, S. Heissel, A. Sharma, H.A. Pasolli, Y. Liu, E.R. Gamazon, H. Alwaseem, R.K. Hite, and K. Birsoy. (2023). Integrative genetic analysis identifies FLVCR1 as a plasma-membrane choline transporter in mammals. Cell Metab. [Epub: Ahead of Print]
Khalfaoui-Hassani, B., A.F. Verissimo, H.G. Koch, and F. Daldal. (2016). Uncovering the Transmembrane Metal Binding Site of the Novel Bacterial Major Facilitator Superfamily-Type Copper Importer CcoA. MBio 7:.
Khalfaoui-Hassani, B., P.I. Trasnea, S. Steimle, H.G. Koch, and F. Daldal. (2021). Cysteine Mutants of the Major Facilitator Superfamily-Type Transporter CcoA Provide Insight into Copper Import. mBio e0156721. [Epub: Ahead of Print]
Khan, A., J. Cheng, A. Kitashova, L. Fürtauer, T. Nägele, C. Picco, J. Scholz-Starke, I. Keller, H.E. Neuhaus, and B. Pommerrenig. (2023). Vacuolar sugar transporter EARLY RESPONSE TO DEHYDRATION 6-LIKE4 affects fructose signaling and plant growth. Plant Physiol. [Epub: Ahead of Print]
Khan, A., Y. Liu, M. Gad, T.C. Kenny, and K. Birsoy. (2025). Solute carriers: The gatekeepers of metabolism. Cell 188: 869-884.
Khan, A.A. and J.G. Quigley. (2011). Control of intracellular heme levels: heme transporters and heme oxygenases. Biochim. Biophys. Acta. 1813: 668-682.
Khan, A.A. and J.G. Quigley. (2018). Heme and FLVCR-related transporter families SLC48 and SLC49. Mol Aspects Med 34: 669-682.
Khan, A.A., T. Hanada, M. Mohseni, J.J. Jeong, L. Zeng, M. Gaetani, D. Li, B.C. Reed, D.W. Speicher, and A.H. Chishti. (2008). Dematin and adducin provide a novel link between the spectrin cytoskeleton and human erythrocyte membrane by directly interacting with glucose transporter-1. J. Biol. Chem. 283: 14600-14609.
Khare, P., A. Mulakaluri, and S.M. Parsons. (2010). Search for the acetylcholine and vesamicol binding sites in vesicular acetylcholine transporter: the region around the lumenal end of the transport channel. J Neurochem 115: 984-993.
Khlebnikov, A., K.A. Datsenko, T. Skaug, B.L. Wanner, and J.D. Keasling. (2001). Homogeneous expression of the P(BAD) promoter in Escherichia coli by constitutive expression of the low-affinity high-capacity AraE transporter. Microbiology 147: 3241-3247.
Khramov, D.E., E.I. Rostovtseva, D.A. Matalin, A.O. Konoshenkova, O.I. Nedelyaeva, V.S. Volkov, Y.V. Balnokin, and L.G. Popova. (2024). Novel Proteins of the High-Affinity Nitrate Transporter Family NRT2, SaNRT2.1 and SaNRT2.5, from the Euhalophyte : Molecular Cloning and Expression Analysis. Int J Mol Sci 25:.
Khries, M., A. Lim, D. Mitra, M. Anderson, J. Bengtsson, A. Bowron, E. Harris, J. Blickwedel, K. Wood, and A.P. Basu. (2023). Broadening the Spectrum of Phenotype: Primary Carnitine Deficiency Presenting with Focal Myoclonus. Child Neurol Open 10: 2329048X231184183.
Kikawada, T., A. Saito, Y. Kanamori, Y. Nakahara, K. Iwata, D. Tanaka, M. Watanabe, and T. Okuda. (2007). Trehalose transporter 1, a facilitated and high-capacity trehalose transporter, allows exogenous trehalose uptake into cells. Proc. Natl. Acad. Sci. USA 104: 11585-11590.
Kim JY. and Kandror KV. (2012). The first luminal loop confers insulin responsiveness to glucose transporter 4. Mol Biol Cell. 23(5):910-7.
Kim M.G., F.A. Flomerfelt, K.N. Lee, C. Chen, R.H. Schwartz. (2000). A putative 12 transmembrane domain cotransporter expressed in thymic cortical epithelial cells. J. Immunol. 164:3185-3192.
Kim, D.K., K.H. Kim, E.J. Cho, S.J. Joo, J.M. Chung, B.Y. Son, J.H. Yum, Y.M. Kim, H.J. Kwon, B.W. Kim, T.H. Kim, and E.W. Lee. (2013). Gene cloning and characterization of MdeA, a novel multidrug efflux pump in Streptococcus mutans. J Microbiol Biotechnol 23: 430-435.
Kim, H.J., H. Jeong, and S.J. Lee. (2020). Short-Term Adaptation Modulates Anaerobic Metabolic Flux to Succinate by Activating ExuT, a Novel D-Glucose Transporter in. Front Microbiol 11: 27.
Kim, H.K., I. Lee, H. Bang, H.C. Kim, W.Y. Lee, S.H. Yun, J. Lee, S.J. Lee, Y.S. Park, K.M. Kim, and W.K. Kang. (2018). MCT4 Expression Is a Potential Therapeutic Target in Colorectal Cancer with Peritoneal Carcinomatosis. Mol Cancer Ther 17: 838-848.
Kim, J., S. Park, S. Kim, S. Ryu, H. Hwang, S. Cho, Y. Han, J. Kim, Y. Park, E.K. Lee, and M. Lee. (2024). Enhancing the anticancer effect of androgen deprivation therapy by monocarboxylate transporter 1 inhibitor in prostate cancer cells. Prostate 84: 814-822.
Kim, J.H., L. Mailloux, D. Bloor, B. Maddox, and J. Humble. (2023). The role of salt bridge networks in the stability of the yeast hexose transporter 1. Biochim. Biophys. Acta. Gen Subj 1867: 130490. [Epub: Ahead of Print]
Kim, J.H., L. Mailloux, D. Bloor, H. Tae, H. Nguyen, M. McDowell, J. Padilla, and A. DeWaard. (2024). Multiple roles for the cytoplasmic C-terminal domains of the yeast cell surface receptors Rgt2 and Snf3 in glucose sensing and signaling. Sci Rep 14: 4055.
Kim, O.B., H. Richter, T. Zaunmüller, S. Graf, and G. Unden. (2011). Role of secondary transporters and phosphotransferase systems in glucose transport by Oenococcus oeni. J. Bacteriol. 193: 6902-6911.
Kim, T.W., D.H. Pyo, E. Ko, N.H. Yun, S.J. Song, S.M. Choi, H.K. Hong, S.H. Kim, Y.L. Choi, J. Lee, W.Y. Lee, and Y.B. Cho. (2022). Expression of SLC22A18 regulates oxaliplatin resistance by modulating the ERK pathway in colorectal cancer. Am J Cancer Res 12: 1393-1408.
Kimura, Y., S. Ishida, H. Matoba, and N. Okahisa. (2004). A Myxococcus xanthus rppA-mmrA double mutant exhibits reduced uptake of amino acids and tolerance of some antimicrobials. FEMS Microbiol. Lett. 238: 145-150.
King, S.C. and T.H. Wilson. (1990). Identification of valine 177 as a mutation altering specificity for transport of sugars by the Escherichia coli lactose carrier. Enhanced specificity for sucrose and maltose. J. Biol. Chem. 265: 9638-9644.
Kinne, A., G. Kleinau, C.S. Hoefig, A. Grüters, J. Köhrle, G. Krause, and U. Schweizer. (2010). Essential molecular determinants for thyroid hormone transport and first structural implications for monocarboxylate transporter 8. J. Biol. Chem. 285: 28054-28063.
Kinne, A., R. Schülein, and G. Krause. (2011). Primary and secondary thyroid hormone transporters. Thyroid Res 4Suppl1: S7.
Kitagawa, W., S. Takami, K. Miyauchi, E. Masai, Y. Kamagata, J.M. Tiedje, and M. Fukuda. (2002). Novel 2,4-dichlorophenoxyacetic acid degradation genes from oligotrophic Bradyrhizobium sp. strain HW13 isolated from a pristine environment. J. Bacteriol. 184: 509-518.
Kitamura, Y., M. Kandeel, E. Oba, C. Iwai, K. Iritani, N. Nagaya, R. Namura, H. Katagiri, H. Ueda, and Y. Kitade. (2023). A Diversifiable Synthetic Platform for the Discovery of New Carbasugar SGLT2 Inhibitors Using Azide-Alkyne Click Chemistry. Chem Pharm Bull (Tokyo) 71: 240-249.
Klepek, Y.S., D. Geiger, R. Stadler, F. Klebl, L. Landouar-Arsivaud, R. Lemoine, R. Hedrich, and N. Sauer. (2005). Arabidopsis POLYOL TRANSPORTER5, a new member of the monosaccharide transporter-like superfamily, mediates H+-Symport of numerous substrates, including myo-inositol, glycerol, and ribose. Plant Cell 17: 204-218.
Kodippili, G.C., K. Giger, K.S. Putt, and P.S. Low. (2020). DARC, Glycophorin A, Band 3, and GLUT1 Diffusion in Erythrocytes: Insights into Membrane Complexes. Biophys. J. 119: 1749-1759.
Koepsell, H. (1998). Organic cation transporters in intestine, kidney, liver, and brain. Annu. Rev. Physiol. 60: 243-266.
Koepsell, H. (2013). The SLC22 family with transporters of organic cations, anions and zwitterions. Mol Aspects Med 34: 413-435.
Koepsell, H., V. Gorboulev, and P. Arndt. (1999). Molecular pharmacology of organic cation transporters in kidney. J. Membr. Biol. 167: 103-117.
Kohyama, N., H. Shiokawa, M. Ohbayashi, Y. Kobayashi, and T. Yamamoto. (2013). Characterization of monocarboxylate transporter 6: expression in human intestine and transport of the antidiabetic drug nateglinide. Drug Metab Dispos 41: 1883-1887.
Koita, K. and C.V. Rao. (2012). Identification and analysis of the putative pentose sugar efflux transporters in Escherichia coli. PLoS One 7: e43700.
Koleske, M.L., G. McInnes, J.E.H. Brown, N. Thomas, K. Hutchinson, M.Y. Chin, A. Koehl, M.R. Arkin, A. Schlessinger, R.C. Gallagher, Y.S. Song, R.B. Altman, and K.M. Giacomini. (2022). Functional genomics of OCTN2 variants informs protein-specific variant effect predictor for Carnitine Transporter Deficiency. Proc. Natl. Acad. Sci. USA 119: e2210247119.
Koltai, T. and L. Fliegel. (2024). Exploring monocarboxylate transporter inhibition for cancer treatment. Explor Target Antitumor Ther 5: 135-169.
Kong, K.F., A. Aguila, L. Schneper, and K. Mathee. (2010). Pseudomonas aeruginosa β-lactamase induction requires two permeases, AmpG and AmpP. BMC Microbiol 10: 328.
Kramer, W., H.J. Burger, W.J. Arion, D. Corsiero, F. Girbig, C. Weyland, H. Hemmerle, S. Petry, P. Habermann, and A. Herling. (1999). Identification of protein components of the microsomal glucose 6-phosphate transporter by photoaffinity labelling. J. Biochem. 339: 629-638.
Krause, G. and K.M. Hinz. (2019). Molecular Mechanisms of Thyroid Hormone Transport by l-Type Amino Acid Transporter. Exp Clin Endocrinol Diabetes. [Epub: Ahead of Print]
Kravtsova, O., V. Levchenko, C.A. Klemens, T. Rieg, R. Liu, and A. Staruschenko. (2023). Effect of SGLT2 inhibition on salt-induced hypertension in female Dahl SS rats. Sci Rep 13: 19231.
Krings, E., K. Krumbach, B. Bathe, R. Kelle, V.F. Wendisch, H. Sahm, and L. Eggeling. (2006). Characterization of myo-inositol utilization by Corynebacterium glutamicum: the stimulon, identification of transporters, and influence on L-lysine formation. J. Bacteriol. 188: 8054-8061.
Kristoficova, I., C. Vilhena, S. Behr, and K. Jung. (2017). BtsT - a novel and specific pyruvate/H+ symporter in Escherichia coli. J. Bacteriol. [Epub: Ahead of Print]
Kroeger, J.K., K. Hassan, A. Vörös, R. Simm, M. Saidijam, K.E. Bettaney, A. Bechthold, I.T. Paulsen, P.J. Henderson, and A.B. Kolstø. (2015). Bacillus cereus efflux protein BC3310 - a multidrug transporter of the unknown major facilitator family, UMF-2. Front Microbiol 6: 1063.
Kröger, C., J. Stolz, and T.M. Fuchs. (2010). myo-Inositol transport by Salmonella enterica serovar Typhimurium. Microbiology 156: 128-138.
Kuczak, M., W. Cieślik, R. Musioł, and A. Mrozek-Wilczkiewicz. (2024). 4-Furanylvinylquinoline derivative as a new scaffold for the design of oxidative stress initiator and glucose transporter inhibitor drugs. Sci Rep 14: 28454.
Kuehne, A., S. Floerl, and Y. Hagos. (2022). Investigations with Drugs and Pesticides Revealed New Species- and Substrate-Dependent Inhibition by Elacridar and Imazalil in and Organic Cation Transporter OCT2. Int J Mol Sci 23:.
Kulakova, A.N., L.A. Kulakov, N.V. Akulenko, V.N. Ksenzenko, J.T. Hamilton, and J.P. Quinn. (2001). Structural and functional analysis of the phosphonoacetate hydrolase (phnA) gene region in Pseudomonas fluorescens 23F. J. Bacteriol. 183: 3268-3275.
Kumar, A., N. Sandhu, P. Kumar, G. Pruthi, J. Singh, S. Kaur, and P. Chhuneja. (2022). Genome-wide identification and in silico analysis of NPF, NRT2, CLC and SLAC1/SLAH nitrate transporters in hexaploid wheat (Triticum aestivum). Sci Rep 12: 11227.
Kumar, H., J.S. Finer-Moore, X. Jiang, I. Smirnova, V. Kasho, E. Pardon, J. Steyaert, H.R. Kaback, and R.M. Stroud. (2018). Crystal Structure of a ligand-bound LacY-Nanobody Complex. Proc. Natl. Acad. Sci. USA 115: 8769-8774.
Kumar, H., V. Kasho, I. Smirnova, J.S. Finer-Moore, H.R. Kaback, and R.M. Stroud. (2014). Structure of sugar-bound LacY. Proc. Natl. Acad. Sci. USA 111: 1784-1788.
Kumar, S., A. Athreya, A. Gulati, R.M. Nair, I. Mahendran, R. Ranjan, and A. Penmatsa. (2021). Structural basis of inhibition of a transporter from Staphylococcus aureus, NorC, through a single-domain camelid antibody. Commun Biol 4: 836.
Kusuhara, H., T. Sekine, N. Utsunomiya-Tate, M. Tsuda, R. Kojima, S.H. Cha, Y. Sugiyama, Y. Kanai, and H. Endou. (1999). Molecular cloning and characterization of a new multispecific organic anion transporter from rat brain. J. Biol. Chem. 274: 13675-13680.
Lages, M.A., L. Ageitos, J. Rodríguez, C. Jiménez, M.L. Lemos, and M. Balado. (2022). Identification of Key Functions Required for Production and Utilization of the Siderophore Piscibactin Encoded by the High-Pathogenicity Island -HPI in. Int J Mol Sci 23:.
Lamichhane-Khadka, R., J.G. Frye, S. Porwollik, M. McClelland, and R.J. Maier. (2011). Hydrogen-stimulated carbon acquisition and conservation in Salmonella enterica serovar Typhimurium. J. Bacteriol. 193: 5824-5832.
Lamichhane-Khadka, R., S.L. Benoit, S.E. Maier, and R.J. Maier. (2013). A link between gut community metabolism and pathogenesis: molecular hydrogen-stimulated glucarate catabolism aids Salmonella virulence. Open Biol 3: 130146.
Lan, Q., Z. Zhao, H. Liao, F. Zheng, Y. Chen, T. Wu, Y. Tian, and J. Pang. (2022). Mutation in Transmembrane Domain 8 of Human Urate Transporter 1 Disrupts Uric Acid Recognition and Transport. ACS Omega 7: 34621-34631.
Langford, C.K., M.P. Kavanaugh, P.E. Stenberg, M.E. Drew, W. Zhang, and S.M. Landfear. (1995). Functional expression and subcellular localization of a high-Kmhexose transporter from Leishmania donovani. Biochemistry 34: 11814-11821.
Latunde-Dada, G.O., R.J. Simpson, and A.T. McKie. (2006). Recent advances in mammalian haem transport. Trends Biochem. Sci. 31: 182-188.
Laurent M., B. Aude and R. Cornelia. (2007). Ferripyochelin uptake genes are involved in pyochelin-mediated signaling in Pseudomonas aeruginosa. Microbiology 153: 1508-1518.
Law, C.J., P.C. Maloney, and D.N. Wang. (2008). Ins and outs of major facilitator superfamily antiporters. Annu. Rev. Microbiol. 62: 289-305.
Law, C.J., Q. Yang, C. Soudant, P.C. Maloney, and D.N. Wang. (2007). Kinetic evidence is consistent with the rocker-switch mechanism of membrane transport by GlpT. Biochemistry. 46: 12190-12197.
Lawal, H.O. and D.E. Krantz. (2018). SLC18: Vesicular neurotransmitter transporters for monoamines and acetylcholine. Mol Aspects Med 34: 360-372.
Lazard, M., S. Blanquet, P. Fisicaro, G. Labarraque, and P. Plateau. (2010). Uptake of selenite by Saccharomyces cerevisiae involves the high and low affinity orthophosphate transporters. J. Biol. Chem. 285: 32029-32037.
Leach, L.H. and T.A. Lewis. (2006). Identification and characterization of Pseudomonas membrane transporters necessary for utilization of the siderophore pyridine-2,6-bis(thiocarboxylic acid) (PDTC). Microbiology 152: 3157-3166.
Leal-Cardoso, J.H., F.W. Ferreira-da-Silva, A.N. Coelho-de-Souza, and K.S. da Silva-Alves. (2023). Diabetes-induced electrophysiological alterations on neurosomes in ganglia of peripheral nervous system. Biophys Rev 15: 625-638.
Leandro, M.J., H. Sychrová, C. Prista, and M.C. Loureiro-Dias. (2011). The osmotolerant fructophilic yeast Zygosaccharomyces rouxii employs two plasma-membrane fructose uptake systems belonging to a new family of yeast sugar transporters. Microbiology 157: 601-608.
Leandro, M.J., I. Spencer-Martins, and P. Gonçalves. (2008). The expression in Saccharomyces cerevisiae of a glucose/xylose symporter from Candida intermedia is affected by the presence of a glucose/xylose facilitator. Microbiology 154: 1646-1655.
Leandro, M.J., P. Gonçalves, and I. Spencer-Martins. (2006). Two glucose/xylose transporter genes from the yeast Candida intermedia: first molecular characterization of a yeast xylose-H+ symporter. Biochem. J. 395: 543-549.
Lechermeier, C.G., F. Zimmer, T.M. Lüffe, K.P. Lesch, M. Romanos, C. Lillesaar, and C. Drepper. (2019). Transcript Analysis of Zebrafish GLUT3 Genes, and , Define Overlapping as Well as Distinct Expression Domains in the Zebrafish () Central Nervous System. Front Mol Neurosci 12: 199.
Lee, E.-H., C. Rouquette-Loughlin, J.P. Folster, and W.M. Shafer. (2003). FarR regulates the farAB-encoded efflux pump of Neisseria gonorrhoeae via an MtrR regulatory mechanism. J. Bacteriol. 185: 7145-7152.
Lee, E.E., J. Ma, A. Sacharidou, W. Mi, V.K. Salato, N. Nguyen, Y. Jiang, J.M. Pascual, P.E. North, P.W. Shaul, M. Mettlen, and R.C. Wang. (2015). A Protein Kinase C Phosphorylation Motif in GLUT1 Affects Glucose Transport and is Mutated in GLUT1 Deficiency Syndrome. Mol. Cell 58: 845-853.
Lee, E.H., S.A. Hill, R. Napier, and W.M. Shafer. (2006). Integration Host Factor is required for FarR repression of the farAB-encoded efflux pump of Neisseria gonorrhoeae. Mol Microbiol. 60: 1381-1400.
Lee, H., H.J. Kim, D.K. Choi, E.N. Ko, J.H. Choi, Y. Seo, S. Lee, S.H. Kim, S. Jung, M. Kim, D. Kang, C.Y. Im, G.H. Bae, S.C. Jung, and O.B. Kwon. (2023). Dopaminergic cell protection and alleviation of neuropsychiatric disease symptoms by VMAT2 expression through the class I HDAC inhibitor TC-H 106. Pharmacol Res Perspect 11: e01135.
Lee, L.F., Y.J. Chen, R. Kirby, C. Chen, and C.W. Chen. (2007). A multidrug efflux system is involved in colony growth in Streptomyces lividans. Microbiology. 153: 924-934.
Lee, T., Y.K. Han, K.H. Kim, S.H. Yun, and Y.W. Lee. (2002). Tri13 and Tri7 determine deoxynivalenol- and nivalenol-producing chemotypes of Gibberella zeae. Appl. Environ. Microbiol. 68: 2148-2154.
Leeb, T., F. Leuthard, V. Jagannathan, S. Kiener, A. Letko, P. Roosje, M.M. Welle, K.L. Gailbreath, A. Cannon, M. Linek, F. Banovic, T. Olivry, S.D. White, K. Batcher, D. Bannasch, K.M. Minor, J.R. Mickelson, M.K. Hytönen, H. Lohi, E.A. Mauldin, and M.L. Casal. (2020). A Missense Variant Affecting the C-Terminal Tail of UNC93B1 in Dogs with Exfoliative Cutaneous Lupus Erythematosus (ECLE). Genes (Basel) 11:.
Lehman, M.K., N.A. Sturd, F. Razvi, D.L. Wellems, S.D. Carson, and P.D. Fey. (2023). Proline transporters ProT and PutP are required for Staphylococcus aureus infection. PLoS Pathog 19: e1011098.
Lei, M., Q. Cheng, Y. Zhao, T. Liu, X. Wang, Y. Deng, J. Yang, and Z. Zhang. (2012). [Expression and Its Clinical Significance of SLC22A18 in Non-small Cell Lung Cancer]. Zhongguo Fei Ai Za Zhi 15: 17-20.
Lekholm, E., E. Perland, M.M. Eriksson, S.V. Hellsten, F.A. Lindberg, J. Rostami, and R. Fredriksson. (2017). Putative Membrane-Bound Transporters MFSD14A and MFSD14B Are Neuron.al and Affected by Nutrient Availability. Front Mol Neurosci 10: 11.
Lelandais-Brière, C., M. Jovanovic, G.A. Torres, Y. Perrin, R. Lemoine, F. Corre-Menguy, and C. Hartmann. (2007). Disruption of AtOCT1, an organic cation transporter gene, affects root development and carnitine-related responses in Arabidopsis. Plant J. 51: 154-164.
Lemieux, M.J. (2007). Eukaryotic major facilitator superfamily transporter modeling based on the prokaryotic GlpT crystal structure. Mol. Membr. Biol. 24: 333-341.
Lemieux, M.J., Y. Huang, and d.a.N. Wang. (2005). Crystal structure and mechanism of GlpT, the glycerol-3-phosphate transporter from E. coli. J Electron Microsc (Tokyo) 54Suppl1: i43-46.
Lesuisse, E., M. Simon-Casteras, and P. Labbe. (1998). Siderophore-mediated iron uptake in Saccharomyces cerevisiae: the SIT1 gene encodes a ferrioxamine B permease that belongs to the major facilitator superfamily. Microbiology 144: 3455-3462.
Lewinson O., J. Adler, N. Sigal, E. Bibi. (2006). Promiscuity in multidrug recognition and transport: the bacterial MFS Mdr transporters. Mol. Microbiol. 61: 277-284.
Lewinson, O., and E. Bibi. (2001). Evidence for simultaneous binding of dissimilar substrates by the Escherichia coli multidrug transporter MdfA. Biochem. 40: 12612-12618.
Lewis, J.A., A.R. Horswill, B.E. Schwem, and J.C. Escalante-Semerena. (2004). The tricarballylate utilization (tcuRABC) genes of Salmonella enterica serovar Typhimurium LT2. J. Bacteriol. 186: 1629-1637.
Leyn, S.A., F. Gao, C. Yang, and D.A. Rodionov. (2012). N-acetylgalactosamine utilization pathway and regulon in proteobacteria: genomic reconstruction and experimental characterization in Shewanella. J. Biol. Chem. 287: 28047-28056.
Li H., Fan R., Li L., Wei B., Li G., Gu L., Wang X. and Zhang X. (2014). Identification and characterization of a novel copper transporter gene family TaCT1 in common wheat. Plant Cell Environ. 37(7):1561-73.
Li, D., Y. Ge, N. Wang, Y. Shi, G. Guo, Q. Zou, and Q. Liu. (2023). Identification and Characterization of a Novel Major Facilitator Superfamily Efflux Pump, SA09310, Mediating Tetracycline Resistance in Staphylococcus aureus. Antimicrob. Agents Chemother. e0169622. [Epub: Ahead of Print]
Li, F., J. Eriksen, J. Finer-Moore, R. Chang, P. Nguyen, A. Bowen, A. Myasnikov, Z. Yu, D. Bulkley, Y. Cheng, R.H. Edwards, and R.M. Stroud. (2020). Ion transport and regulation in a synaptic vesicle glutamate transporter. Science 368: 893-897.
Li, F., J. Eriksen, J. Finer-Moore, R.M. Stroud, and R.H. Edwards. (2022). Diversity of function and mechanism in a family of organic anion transporters. Curr. Opin. Struct. Biol. 75: 102399.
Li, H., C. Yang, J. Zhang, W. Zhong, L. Zhu, and Y. Chen. (2020). Identification of potential key mRNAs and LncRNAs for psoriasis by bioinformatic analysis using weighted gene co-expression network analysis. Mol. Genet. Genomics 295: 741-749.
Li, P., J. Ying, G. Yang, A. Li, J. Wang, J. Lu, J. Wang, T. Xu, H. Yi, K. Li, S. Jin, Q. Bao, and K. Zhang. (2016). Structure-Function Analysis of the Transmembrane Protein AmpG from Pseudomonas aeruginosa. PLoS One 11: e0168060.
Li, Q., X. Qin, X. Kou, J. Li, Z. Li, and C. Chen. (2022). Anagliptin promotes apoptosis in mouse colon carcinoma cells via MCT-4/lactate-mediated intracellular acidosis. Exp Ther Med 23: 282.
Li, R., R. Kumar, S. Tati, S. Puri, and M. Edgerton. (2013). Candida albicans flu1-mediated efflux of salivary histatin 5 reduces its cytosolic concentration and fungicidal activity. Antimicrob. Agents Chemother. 57: 1832-1839.
Li, S., J. Liu, Z. Li, L. Wang, W. Gao, Z. Zhang, and C. Guo. (2020). Sodium-dependent glucose transporter 1 and glucose transporter 2 mediate intestinal transport of quercetrin in Caco-2 cells. Food Nutr Res 64:.
Li, X., C. Brunner, Y. Wu, O. Leka, G. Schneider, and R.A. Kammerer. (2020). Structural insights into the interaction of botulinum neurotoxin a with its neuronal receptor SV2C. Toxicon 175: 36-43.
Li, X., H. Yang, D. Zhang, X. Li, H. Yu, and Z. Shen. (2015). Overexpression of specific proton motive force-dependent transporters facilitate the export of surfactin in Bacillus subtilis. J Ind Microbiol Biotechnol 42: 93-103.
Li, X., Q. Li, X. Jiang, S. Song, W. Zou, Q. Yang, S. Liu, S. Chen, and C. Wang. (2024). Inhibition of SGLT2 protects podocytes in diabetic kidney disease by rebalancing mitochondria-associated endoplasmic reticulum membranes. Cell Commun Signal 22: 534.
Li, X., W. Wang, J. Yan, and F. Zeng. (2021). Glutamic Acid Transporters: Targets for Neuroprotective Therapies in Parkinson''s Disease. Front Neurosci 15: 678154.
Li, X., Y. Yang, C. Zhan, Z. Zhang, X. Liu, H. Liu, and Z. Bai. (2017). Transcriptional analysis of impacts of glycerol transporter 1 on methanol and glycerol metabolism in Pichia pastoris. FEMS Yeast Res. [Epub: Ahead of Print]
Li, X.T., L.C. Thomason, J.A. Sawitzke, N. Costantino, and D.L. Court. (2013). Positive and negative selection using the tetA-sacB cassette: recombineering and P1 transduction in Escherichia coli. Nucleic Acids Res 41: e204.
Li, X.Z., L. Zhang, and H. Nikaido. (2004). Efflux pump-mediated intrinsic drug resistance in Mycobacterium smegmatis. Antimicrob. Agents Chemother. 48: 2415-2423.
Li, Y., Y. Ge, M. Zhao, F. Ding, X. Wang, Z. Shi, X. Ge, X. Wang, and X. Qian. (2023). HSP90B1-mediated plasma membrane localization of GLUT1 promotes radioresistance of glioblastomas. J Biomed Res 326-339. [Epub: Ahead of Print]
Li, Z. (2019). Further insights into cardiovascular outcomes in diabetic and non-diabetic states: inhibition of sodium-glucose co-transports. Cardiovasc Endocrinol Metab 8: 90-95.
Li, Z., Q. Wu, S. Sun, J. Wu, J. Li, Y. Zhang, C. Wang, J. Yuan, and S. Sun. (2018). Monocarboxylate transporters in breast cancer and adipose tissue are novel biomarkers and potential therapeutic targets. Biochem. Biophys. Res. Commun. 501: 962-967.
Lian, J., Y. Li, M. HamediRad, and H. Zhao. (2014). Directed evolution of a cellodextrin transporter for improved biofuel production under anaerobic conditions in Saccharomyces cerevisiae. Biotechnol Bioeng 111: 1521-1531.
Liang, H., A. Mokrani, H. Chisomo-Kasiya, O.M. Wilson-Arop, H. Mi, K. Ji, X. Ge, and M. Ren. (2018). Molecular characterization and identification of facilitative glucose transporter 2 (GLUT2) and its expression and of the related glycometabolism enzymes in response to different starch levels in blunt snout bream (Megalobrama amblycephala). Fish Physiol Biochem. [Epub: Ahead of Print]
Liang, H., S. Maulu, K. Ji, X. Ge, M. Ren, and H. Mi. (2020). Functional Characterization of Facilitative Glucose Transporter 4 With a Delay Responding to Plasma Glucose Level in Blunt Snout Bream (). Front Physiol 11: 582785.
Liang, X., F. Yan, Y. Gao, M. Xiong, H. Wang, K. Onxayvieng, R. Tang, L. Li, X. Zhang, W. Chi, M. Piria, M.M. Fuka, A. Gavrilović, and D. Li. (2020). Sugar transporter genes in grass carp (Ctenopharyngodon idellus): molecular cloning, characterization, and expression in response to different stocking densities. Fish Physiol Biochem. [Epub: Ahead of Print]
Lin, H.C., P.L. Yu, L.H. Chen, H.C. Tsai, and K.R. Chung. (2018). A Major Facilitator Superfamily Transporter Regulated by the Stress-Responsive Transcription Factor Yap1 Is Required for Resistance to Fungicides, Xenobiotics, and Oxidants and Full Virulence in. Front Microbiol 9: 2229.
Lin, M.W., C.I. Chen, T.T. Cheng, C.C. Huang, J.W. Tsai, G.M. Feng, T.Z. Hwang, and C.F. Lam. (2021). Prolonged preoperative fasting induces postoperative insulin resistance by ER-stress mediated Glut4 down-regulation in skeletal muscles. Int J Med Sci 18: 1189-1197.
Lin, Y., M. Bogdanov, S. Tong, Z. Guan, and L. Zheng. (2016). Substrate Selectivity of Lysophospholipid Transporter LplT Involved in Membrane Phospholipid Remodeling in Escherichia coli. J. Biol. Chem. 291: 2136-2149.
Lin, Y., R.N.V.K. Deepak, J.Z. Zheng, H. Fan, and L. Zheng. (2018). A dual substrate-accessing mechanism of a major facilitator superfamily protein facilitates lysophospholipid flipping across the cell membrane. J. Biol. Chem. [Epub: Ahead of Print]
Lindblom, J.C.R., X. Zhang, and A.M. Lehane. (2024). A pH Fingerprint Assay to Identify Inhibitors of Multiple Validated and Potential Antimalarial Drug Targets. ACS Infect Dis 10: 1185-1200.
Lindquist, S., K. Weston-Hafer, H. Schmidt, C. Pul, G. Korfmann, J. Erickson, C. Sanders, H.H. Martin, and S. Normark. (1993). AmpG, a single transducer in chromosomal β-lactamase induction. Mol. Microbiol. 9: 703-715.
Liu, B., S. Zhao, X. Wu, X. Wang, Y. Nan, D. Wang, and Q. Chen. (2017). Identification and characterization of phosphate transporter genes in potato. J Biotechnol 264: 17-28.
Liu, C., J. Su, G.K. Stephen, H. Wang, A. Song, F. Chen, Y. Zhu, S. Chen, and J. Jiang. (2018). Overexpression of Phosphate Transporter Gene Facilitated Pi Uptake and Alternated the Metabolic Profiles of Chrysanthemum Under Phosphate Deficiency. Front Plant Sci 9: 686.
Liu, H., Y. Wang, C. Wu, S. Schwarz, Z. Shen, B. Jeon, S. Ding, Q. Zhang, and J. Shen. (2012). A novel phenicol exporter gene, fexB, found in enterococci of animal origin. J Antimicrob Chemother 67: 322-325.
Liu, J., L. Yang, M. Luan, Y. Wang, C. Zhang, B. Zhang, J. Shi, F.G. Zhao, W. Lan, and S. Luan. (2015). A vacuolar phosphate transporter essential for phosphate homeostasis in Arabidopsis. Proc. Natl. Acad. Sci. USA 112: E6571-6578.
Liu, J., W.K. Versaw, N. Pumplin, S.K. Gomez, L.A. Blaylock, and M.J. Harrison. (2008). Closely related members of the Medicago truncatula PHT1 phosphate transporter gene family encode phosphate transporters with distinct biochemical activities. J. Biol. Chem. 283: 24673-24681.
Liu, J.Y., P.F. Miller, J. Willard, and E.R. Olson. (1999). Functional and biochemical characterization of Escherichia coli sugar efflux transporters. J. Biol. Chem. 274: 22977-22984.
Liu, J.Y., P.F. Miller, M. Gosink, and E.R. Olson. (1999). The identification of a new family of sugar efflux pumps in Escherichia coli. Mol. Microbiol. 31: 1845-1851.
Liu, K.-H. and Y.-F. Tsay. (2003). Switching between the two action modes of the dual-affinity nitrate transporter CHL1 by phosphorylation. EMBO J. 22: 1005-1013.
Liu, M., J. Liu, and W.M. Wang. (2012). Isolation and functional analysis of Thmfs1, the first major facilitator superfamily transporter from the biocontrol fungus Trichoderma harzianum. Biotechnol Lett 34: 1857-1862.
Liu, N., Q. Wang, C. He, and B. An. (2021). CgMFS1, a Major Facilitator Superfamily Transporter, Is Required for Sugar Transport, Oxidative Stress Resistance, and Pathogenicity of from. Curr Issues Mol Biol 43: 1548-1557.
Liu, Q., H. Dang, Z. Chen, J. Wu, Y. Chen, S. Chen, and L. Luo. (2018). Genome-Wide Identification, Expression, and Functional Analysis of the Sugar Transporter Gene Family in Cassava (Manihot esculenta). Int J Mol Sci 19:.
Liu, Y., D. Peter, A. Roghani, S. Schuldiner, G.G. Prive, D. Eisenberg, N. Brecha, and R.H. Edwards. (1992). A cDNA that suppresses MPP+ toxicity encodes a vesicular amine transporter. Cell 70: 539-551.
Liu, Y., F. Liu, K. Iqbal, I. Grundke-Iqbal, and C.X. Gong. (2008). Decreased glucose transporters correlate to abnormal hyperphosphorylation of tau in Alzheimer disease. FEBS Lett. 582: 359-364.
Liu, Y., P. Dodds, G. Emilion, A.J. Mungall, I. Dunham, S. Beck, R.S. Wells, F.M. Charnock, and T.S. Ganesan. (2002). The human homologue of unc-93 maps to chromosome 6q27 - characterisation and analysis in sporadic epithelial ovarian cancer. BMC Genet 3: 20.
Liu, Z., E. Boles, and B.P. Rosen. (2004). Arsenic trioxide uptake by hexose permeases in Saccharomyces cerevisiae. J. Biol. Chem. 279: 17312-17318.
Lo, C.H. and J. Zeng. (2023). Defective lysosomal acidification: a new prognostic marker and therapeutic target for neurodegenerative diseases. Transl Neurodegener 12: 29.
Locher, K.P., R.B. Bass, and D.C. Rees. (2003). Breaching the barrier. Science 301: 603-604.
Lodder-Gadaczek, J., V. Gieselmann, and M. Eckhardt. (2013). Vesicular uptake of N-acetylaspartylglutamate is catalysed by sialin (SLC17A5). Biochem. J. 454: 31-38.
Lofthouse EM., Brooks S., Cleal JK., Hanson MA., Poore KR., O'Kelly IM. and Lewis RM. (2015). Glutamate cycling may drive organic anion transport on the basal membrane of human placental syncytiotrophoblast. J Physiol. 593(20):4549-59.
Loland, C.J., P. Wellendorph, S.F. Pedersen, and U. Gether. (2023). Transmembrane transporter proteins: Capturing transport in motion. Basic Clin Pharmacol Toxicol. [Epub: Ahead of Print]
Long, W., R. Panigrahi, P. Panwar, K. Wong, D. O Neill, X.Z. Chen, M.J. Lemieux, and C.I. Cheeseman. (2017). Identification of Key Residues for Urate Specific Transport in Human Glucose Transporter 9 (hSLC2A9). Sci Rep 7: 41167.